Curated chemical-gene interactions, Comparative Toxicogenomics Database
Organism: Canis lupus familiaris

Interactions in context:
- the compound binds to and results in decreased activity of DRD2 protein (PMID 16948927)

Compound: Risperidone (MeSH D018967)
